Caption: Regulatory network analyses of PA-related modules. a The transcriptional regulatory network of the candidate TFs in MEblue module and (b) MEbrown module. Each red-circle represents the candidate TF (node), and each brown-square represents a phenylpropanoid/flavonoid pathway synthetic transcript (edge). c Heatmap showing the expression patterns of the candidate hub TFs
Paper: Comparative transcriptome analysis reveals regulatory network and regulators associated with proanthocyanidin accumulation in persimmon. Qingyou Zheng, et al. BMC Plant Biol. 2021;21:356. PMC8323215, F6
Pathway figure: Comparative transcriptome analysis reveals regulatory network and regulators associated with proanthocyanidin accumulation in persimmon
